Methoxyhydroxyphenylglycol
Mus musculus, Comparative Toxicogenomics Database, MeSH D008734

Effects on cell and tissue processes:
- Methoxyhydroxyphenylglycol results in increased apoptotic cell clearance, in Peritoneum, Macrophages, Cells, Cultured (PMID 14674709)
- Methoxyhydroxyphenylglycol results in decreased cell chemotaxis, in Peritoneum, Macrophages, Cells, Cultured (PMID 14674709)
